Glycolysis in Bacillus cereus (strain ATCC 10987 / NRS 248)

Class: Carbohydrate degradation

Sub-pathway: D-glyceraldehyde 3-phosphate and glycerone phosphate from D-glucose
Step 2 of 4: Glucose-6-phosphate isomerase, gene pgi (BCE_5037), UniProt Q72YI4, EC 5.3.1.9
  alpha-D-glucose 6-phosphate = beta-D-fructose 6-phosphate [RHEA:11816]
  Location: Cytoplasm
  Function: Catalyzes the reversible isomerization of glucose-6-phosphate to fructose-6-phosphate.
  Evidence for the pathway: by sequence model
Step 3 of 4: ATP-dependent 6-phosphofructokinase, gene pfkA (BCE_4730), UniProt Q72ZD8, EC 2.7.1.11
  beta-D-fructose 6-phosphate + ATP = beta-D-fructose 1,6-bisphosphate + ADP + H(+) [RHEA:16109]
  Cofactors: Mg(2+)
  Regulation: Allosterically activated by ADP and other diphosphonucleosides, and allosterically inhibited by phosphoenolpyruvate.
  Location: Cytoplasm
  Function: Catalyzes the phosphorylation of D-fructose 6-phosphate to fructose 1,6-bisphosphate by ATP, the first committing step of glycolysis.
  Evidence for the pathway: by sequence model

Sub-pathway: D-glyceraldehyde 3-phosphate from glycerone phosphate
Step 1 of 1: Triosephosphate isomerase, gene tpiA (BCE_5240), UniProt Q72XY3, EC 5.3.1.1
  D-glyceraldehyde 3-phosphate = dihydroxyacetone phosphate [RHEA:18585]
  Location: Cytoplasm
  Evidence for the pathway: by sequence model

Sub-pathway: pyruvate from D-glyceraldehyde 3-phosphate
Step 2 of 5: Phosphoglycerate kinase, gene pgk (BCE_5241), UniProt P62409, EC 2.7.2.3
  (2R)-3-phosphoglycerate + ATP = (2R)-3-phospho-glyceroyl phosphate + ADP [RHEA:14801]
  Location: Cytoplasm
  Evidence for the pathway: by sequence model
Step 3 of 5: 2,3-bisphosphoglycerate-dependent phosphoglycerate mutase 1, gene gpmA1 (BCE_2520), UniProt Q737X5, EC 5.4.2.11
  (2R)-2-phosphoglycerate = (2R)-3-phosphoglycerate [RHEA:15901]
  Evidence for the pathway: by sequence model
Step 3 of 5: 2,3-bisphosphoglycerate-dependent phosphoglycerate mutase 2, gene gpmA2 (BCE_3765), UniProt Q732Z5, EC 5.4.2.11
  (2R)-2-phosphoglycerate = (2R)-3-phosphoglycerate [RHEA:15901]
  Function: Catalyzes the interconversion of 2-phosphoglycerate and 3-phosphoglycerate.
  Evidence for the pathway: by sequence model
Step 3 of 5: 2,3-bisphosphoglycerate-independent phosphoglycerate mutase, gene gpmI (BCE_5239), UniProt Q72XY4, EC 5.4.2.12
  (2R)-2-phosphoglycerate = (2R)-3-phosphoglycerate [RHEA:15901]
  Cofactors: Mn(2+)
  Function: Essential for rapid growth and for sporulation. Catalyzes the interconversion of 2-phosphoglycerate and 3-phosphoglycerate.
  Evidence for the pathway: by sequence model
Step 4 of 5: Enolase, gene eno (BCE_5238), UniProt Q72XY5, EC 4.2.1.11
  (2R)-2-phosphoglycerate = phosphoenolpyruvate + H2O [RHEA:10164]
  Cofactors: Mg(2+)
  Location: Cytoplasm. Secreted. Cell surface
  Evidence for the pathway: by sequence model
